Organism: Mycobacterium tuberculosis (strain ATCC 25618 / H37Rv)

Sub-pathway: farnesyl diphosphate from geranyl diphosphate and isopentenyl diphosphate
Member: (2E,6E)-farnesyl diphosphate synthase, gene Rv3398c, UniProt P9WKH1, EC 2.5.1.10
  isopentenyl diphosphate + (2E)-geranyl diphosphate => (2E,6E)-farnesyl diphosphate + diphosphate [RHEA:19361] PMID:15060088
  Cofactors: Mg(2+), Mn(2+), Fe(2+)
  Regulation: Dithiothreitol increases the enzyme activity by 2.5-fold.
  Location: Cytoplasm
  Function: Catalyzes the condensation of isopentenyl pyrophosphate (IPP) with geranyl diphosphate (GPP) to yield (2E,6E)-farnesyl diphosphate (E,E-FPP). May be used for squalene and possibly sterol biosynthesis.
  Evidence for the pathway: curator inference
Member: Nonaprenyl diphosphate synthase, gene grcC1 (Rv0562), UniProt O06428, EC 2.5.1.85, 2.5.1.10, 2.5.1.29
  isopentenyl diphosphate + (2E)-geranyl diphosphate => (2E,6E)-farnesyl diphosphate + diphosphate [RHEA:19361] PMID:23091471, PMID:32495977
  isopentenyl diphosphate + (2E,6E)-farnesyl diphosphate => (2E,6E,10E)-geranylgeranyl diphosphate + diphosphate [RHEA:17653] PMID:23091471, PMID:30301210, PMID:32495977
  5 isopentenyl diphosphate + (2E,6E,10E)-geranylgeranyl diphosphate => all-trans-nonaprenyl diphosphate + 5 diphosphate [RHEA:27594] PMID:32495977
  Cofactors: Mg(2+)
  Function: Catalyzes the sequential condensations of isopentenyl pyrophosphate (IPP) with geranyl diphosphate (GPP) to yield (2E,6E)-farnesyl diphosphate (E,E-FPP), with E,E-FPP to yield geranylgeranyl diphosphate (GGPP) and with GGPP to yield nonaprenyl diphosphate (PubMed:23091471, PubMed:30301210, PubMed:32495977). May also have weak activity with dimethylallyl diphosphate (DMAPP) (PubMed:23091471).
  Evidence for the pathway: experimental (PMID:32495977)
Member: (2E,6E)-farnesyl diphosphate synthase, gene idsA2 (Rv2173), UniProt O53507, EC 2.5.1.10, 2.5.1.1
  isopentenyl diphosphate + dimethylallyl diphosphate => (2E)-geranyl diphosphate + diphosphate [RHEA:22408] PMID:32495977
  isopentenyl diphosphate + (2E)-geranyl diphosphate => (2E,6E)-farnesyl diphosphate + diphosphate [RHEA:19361] PMID:32495977
  Cofactors: Mg(2+)
  Function: Catalyzes the sequential condensations of isopentenyl pyrophosphate (IPP) with dimethylallyl diphosphate (DMAPP) to yield geranyl diphosphate (GPP) and with GPP to yield (2E,6E)-farnesyl diphosphate (E,E-FPP).
  Evidence for the pathway: experimental (PMID:32495977)

Pathway: farnesyl diphosphate biosynthesis (isoprenoid biosynthesis) in Mycobacterium tuberculosis (strain ATCC 25618 / H37Rv).
